Curated chemical-gene interactions, Comparative Toxicogenomics Database
Organism: Rattus norvegicus

The compound results in increased expression of mRNA:
- Alb, Cdh17 (PMID 11352496)

The compound results in increased secretion of protein:
- Alb (PMID 11352496)

Compound: poly-N-4-vinylbenzyllactonamide (MeSH C074112)
